sulfate activation for sulfonation

Organism: Arabidopsis thaliana
Source: AraCyc PMN 17

Identifier: PWY-5340
Pathway class: Activation; Sulfur Compound Metabolism
Linked pathways: sulfate -> sulfite oxidation IV (sulfite oxidase); adenosine 5'-phosphosulfate -> assimilatory sulfate reduction II; 3'-phosphoadenylyl-sulfate -> glucosinolate biosynthesis from homomethionine -> glucosinolate biosynthesis from phenylalanine -> glucosinolate biosynthesis from tryptophan
References: PMID 9668121, 13851709, 2821345, 8117661, 8180221

Summary:
Supporting evidence for this pathway in Arabidopsis thaliana col: This pathway is on the list of Common Viridiplantae Pathways (CVP) generated for the COMET project, which includes pathways that are thought to be present in all or most Viridiplantae species including algae. All UPP pathways are automatically imported into databases regardless of Pathologic predictions. Summary from MetaCyc: General Background The sulfonation of biological compounds (sulfoconjugation) is a fundamental metabolic process, in which a sulfate group is added to an oxygen moiety to form a sulfate ester bond. The sulfonation of biomolecules occurs widely and results in a dramatic change in the physicochemical property of the sulfonated compounds. Sulfonated macromolecules such as a glycosaminoglycan, heparin or a glucosinolate are involved in many important processes, such as cell adhesion, hemostasis, the viscoelastic properties of connective tissue, and plant defense mechanisms. The sulfonation of tyrosine residues has been established as a post-translational modification for many secretory and membrane proteins (see protein-tyrosine sulfotransferase 1) and sulfated versions of lipids such as sphingolipids and galactoglycerolipids are found in the brain, peripheral nerves, and reproductive tissues of mammals. In addition, sulfoconjugation is important in the biotransformation of many low molecular weight compounds such as neurotransmitters and hormones, including catecholamines, iodothyronines, and steroids, and in the production of plant secondary metabolites, such as glucosinolates. Another role for sulfonation is the detoxification and removal of drugs and xenobiotics compounds [PMID 9668121]. About This Pathway In the course of sulfonation, inorganic sulfate must be activated prior to being transferred to an acceptor molecule [PMID 13851709]. In many organisms, including plants and mammals, 3'-phosphoadenylyl-sulfate (PAPS) is used as the universal sulfonate donor for all sulfotransferase reactions [PMID 13575436, 6107250]. The activation of inorganic sulfate to form PAPS is achieved by the concerted action of two enzymes. The first step is catalyzed by EC 2.7.7.4 (also known as ATP-sulfurylase) and involves the reaction of inorganic sulfate with ATP to form adenosine 5'-phosphosulfate (APS) and inorganic pyrophosphate (PPi). This enzyme has an unfavorable equilibrium (Keq ~ 10^-7 M) in the direction of APS formation, and it has been postulated that the reaction is driven by the hydrolysis of PPi by a ubiquitous inorganic pyrophosphatase [PMID 2821345]. In Escherichia coli it was found that the enzymes couples the formation of APS to hydrolysis of GTP [PMID 8117661]. The second step is catalyzed by EC 2.7.1.25, and involves the reaction of APS with ATP to form PAPS and ADP. It should be mentioned that in plants most of the APS is used for biosynthesis of L-cysteine and L-methionine via the further reduction of APS to sulfide (see assimilatory sulfate reduction II). In mammals, however, all of the APS is converted to PAPS and used for sulfonation. In bacteria, fungi, yeast and plants the two enzymes are found as separate polypeptide chains. In mammals the enzymes are physically linked on a single bifunctional protein [PMID 8180221]. For an extensive list of sulfonation reactions using 3'-phosphoadenylyl-sulfate, please look at that compound's page.

Reaction steps:
1. H+ + sulfate + ATP <=> adenosine 5'-phosphosulfate + pyrophosphate (EC 2.7.7.4; SULFATE-ADENYLYLTRANS-RXN)
   enzyme: ATP sulfurylase, encoded by APS3 (AT4G14680.1)
   enzyme: sulfate adenylyltransferase, encoded by APS2 (AT1G19920)
   enzyme: sulfate adenylyltransferase, encoded by APS1 (AT3G22890); evidence: PMID 8058839. Note: APS1 is primarily recognized for catalyzing the first step in the essential sulfur assimilatory pathway in Arabidopsis thaliana col [PMID 8058839]. However, it has also been shown that over-expression of this enzyme can also lead to increased selenate reduction both in Arabidopsis thaliana col and in Brassica juncea [PMID 9880353, 15941393].
2. adenosine 5'-phosphosulfate + ATP => H+ + 3'-phosphoadenylyl-sulfate + ADP (EC 2.7.1.25; ADENYLYLSULFKIN-RXN)
   enzyme: APS kinase, encoded by AT4G39940; evidence: PMID 11488606. Note: APS kinases are small diffusible proteins. All APS kinases that had been studied in vitro exhibited a very high substrate affinity for APS with a Km in the micromolar range. APS kinases are substrate inhibited by APS. Plant APS kinases differ from those of bacteria or fungal by their high contents of cysteine residues. The Arabidopsis genome contains four APS kinases, two of them have been shown functional active. However, since they are both predicted to be located in the plastid, where the product PAPS has an unknown function. PAPS are sulfate donors in sulfation reactions which occur in the cytoplasm. Sulfate esters include such as sulfated flavonols, glucosinolates, plant steroids and phytosulfokines. In vitro assay of the Arabidopsis Akn1 APS kinase showed that thioredoxin is an essential activator. The Arabidopsis Akn1 and Akn2 interact with each other in a yeast two-hybrid system, and possibly form a heterodimer.
   enzyme: APS kinase, encoded by AT2G14750; activated by a thioredoxin; inhibited by ATP (uncompetitive); evidence: PMID 11488606. Note: APS kinases are small diffusible proteins. All APS kinases that had been studied in vitro exhibited a very high substrate affinity for APS with a Km in the micromolar range. APS kinases are substrate inhibited by APS. Plant APS kinases differ from those of bacteria or fungal by their high contents of cysteine residues. The Arabidopsis genome contains four APS kinases, two of them have been shown functional active. However, since they are both predicted to be located in the plastid, where the product PAPS has an unknown function. PAPS are sulfate donors in sulfation reactions which occur in the cytoplasm. Sulfate esters include such as sulfated flavonols, glucosinolates, plant steroids and phytosulfokines. In vitro assay of the Arabidopsis Akn1 APS kinase showed that thioredoxin is an essential activator. The Arabidopsis Akn1 and Akn2 interact with each other in a yeast two-hybrid system, and possibly form a heterodimer.
   enzyme: adenylyl-sulfate kinase, encoded by AT5G67520, AT3G03900

Genes (8): APS3, APS2, APS1, AKN2, APK, APK4, APK3, APS4
